Pathway figure: In vivo antimetastatic and anti-osteolytic effects of aqueous extract of Coriolus versicolor (CV) in a murine 4T1 breast cancer model
Paper: Exploring the Anticancer Potential of Coriolus versicolor in Breast Cancer: A Review. Marta Ziaja-Sołtys, et al. Curr Issues Mol Biol. 2025 Oct;47(10). PMC12564590, F5

Caption: In vivo antimetastatic and anti-osteolytic effects of aqueous extract of Coriolus versicolor (CV) in a murine 4T1 breast cancer model. Daily oral administration of CV extract (1 g/kg for 4 weeks) significantly reduced primary tumor mass and lung metastases, without affecting liver metastasis. The treatment was well tolerated, with no changes in body weight or plasma enzyme activity (AST, ALT, ALP, CK), indicating low systemic toxicity. Additionally, CV extract exerted a protective effect on bone structure by reducing bone metastasis and osteolysis, increasing bone volume by 10.2%. These effects may result from indirect inhibition of CXCR4/CXCL12 and RANK/RANKL signaling pathways involved in bone colonization
